Hydroxypyruvate (cpd00145) in ModelSEED biochemistry

formula C3H3O4, charge -1, mass 103.0; SMILES O=C([O-])C(=O)CO; InChIKey HHDDCCUIIUWNGJ-UHFFFAOYSA-M

Synonyms: 3-Hydroxypyruvate; 3-Hydroxypyruvic acid; 3-hydroxy-2-oxopropanoate; 3-hydroxy-2-oxopropanoic acid; 3-hydroxypyruvate; Hydroxypyruvic acid; OH-pyr; OH-pyruvate

KEGG C00168; MetaCyc OH-PYR; ChEBI 17180; BiGG hpyr

Formed in:
- H2O + NAD + L-Serine <=> NADH + NH3 + H+ + Hydroxypyruvate (rxn00419, EC 1.4.1.7)
- Pyruvate + L-Serine <=> L-Alanine + Hydroxypyruvate (rxn00422, EC 2.6.1.51)
- Glyoxalate + L-Serine <=> Glycine + Hydroxypyruvate (rxn00424, EC 2.6.1.45)
- NAD + Glycerate <=> NADH + H+ + Hydroxypyruvate (rxn01011, EC 1.1.1.26, 1.1.1.29)
- H+ + Dihydroxyfumarate => CO2 + Hydroxypyruvate (rxn01012)
- NADP + Glycerate <=> NADPH + H+ + Hydroxypyruvate (rxn01013, EC 1.1.1.79, 1.1.1.81)
- Glycerate + NAD-P-OR-NOP <=> H+ + Hydroxypyruvate + NADH-P-OR-NOP (rxn19919, EC 1.1.1.81)
- 2-Oxoglutarate + L-Serine <=> L-Glutamate + Hydroxypyruvate (rxn25799)
- H2O + 3-Phosphonooxypyruvate => Phosphate + Hydroxypyruvate (rxn26434)
- Hydroxypyruvate [inside] <=> Hydroxypyruvate [outside] (rxn33611)
- H2O + D-Serine + Sulfur-Acceptors <=> NH3 + 2 H+ + Hydroxypyruvate + Donor-H2 (rxn50592)
- H2O + O2 + L-Serine => NH3 + H2O2 + Hydroxypyruvate (rxn55033)
Consumed in:
- H+ + Hydroxypyruvate => CO2 + Glycolaldehyde (rxn01014, EC 4.1.1.40)
- Hydroxypyruvate <=> Tartronate semialdehyde (rxn01015, EC 5.3.1.22)
- L-Asparagine + Hydroxypyruvate <=> L-Serine + 2-Oxosuccinamate (rxn56518)
- Formaldehyde + H+ + Hydroxypyruvate => CO2 + Glycerone (rxn57467)
- NAD + CoA + Hydroxypyruvate <=> NADH + CO2 + glycolyl-CoA (rxn59081)